ESCRT-III complex, variant Chmp1b2
Organism: Mus musculus
Complex Portal accession: CPX-333
Also called: ESCRT3 complex; ESCRT III complex; Endosomal sorting complex required for transport-III complex

The ESCRT machinery has been implicated in membrane scission steps, transforming a single, continuous bilayer into two distinct bilayers, either from within the neck of a vesicle budding away from the cytoplasm or from within a membrane tubule, while segregating cargo throughout the process. Membrane fission processes include: a) the sorting of multivesicular bodies (MVB) in the endocytic pathway; cargoes destined for inclusion into the MVB pathway are covalently modified with ubiquitin, recognized by ubiquitin-binding domains in the early ESCRTs (ESCRT-0, -I, and -II) and sequestered into endosomal microdomains that bud into the endosome as intralumenal vesicles aided by ESCRT-III, b) downregulation of cell-surface receptors, c) repair of plasma membrane wounds, d) abscission of the cellular bridge during cytokineses, d) nuclear envelope sealing by annular fusion and e) budding of virions from the plasma membrane. The ESCRT machinery seems to play an indirect role in the proper functioning of cellular polarity and migration, the miRNA machinery and gene expression regulation. ESCRT-0 recruits ESCRT-I which engages ESCRT-II to nucleate ESCRT-III polymerization. VPS4A/B complex, also known as ESCRT-IV, disassembles ESCRT-III to recycle its subunits. The ESCRT-III complex facilitates changes in membrane architecture by oligomerizing to form spiral, filament-like tubules, accumulation of which is associated with membrane constriction and fission. Disassembly of ESCRT-III by VPS4A/B may be a required step for fission. CHMP1A, CHMP1B and CHMP5 are sometimes regarded as ESCRT-III accessory proteins rather than full complex members, suggesting that multiple variants with different core components and/or associated auxiliary factors may exist within the same cell and be active in different processes.

Properties: Monomers of ESCRT-III components take on a closed, self-inhibitory conformation. They are soluble owning to their N-terminal basic and C-terminal acidic regions that form tightly packed, helical hairpins. Structural studies suggest all ESCRT-III subunits are likely to adopt the 4-helix bundle configuration, with a fifth helix connected by a highly flexible linker. Subunits CHMP3 and CHMP6 facilitate anchorage of ESCRT-III to the membrane via the interaction of CHMP3 with phosphatidylinositol phosphate, releasing the conformational inhibition and allowing the complex to assemble into higher-order structures.

Gene Ontology: ubiquitin-dependent protein catabolic process via the multivesicular body sorting pathway (GO:0043162); multivesicular body sorting pathway (GO:0071985); membrane fission (GO:0090148); autophagosome maturation (GO:0097352); vesicle fusion with vacuole (GO:0051469); viral budding from plasma membrane (GO:0046761); multivesicular body membrane (GO:0032585); midbody (GO:0030496); nuclear envelope reassembly (GO:0031468); kinetochore microtubule (GO:0005828); phosphatidylinositol phosphate binding (GO:1901981); autophagosome membrane (GO:0000421); plasma membrane (GO:0005886); kinetochore (GO:0000776); lysosomal membrane (GO:0005765); late endosome to lysosome transport (GO:1902774); autophagy (GO:0006914); mitotic metaphase plate congression (GO:0007080); regulation of mitotic spindle assembly (GO:1901673); viral budding via host ESCRT complex (GO:0039702); plasma membrane repair (GO:0001778); multivesicular body assembly (GO:0036258); nuclear pore (GO:0005643); midbody abscission (GO:0061952); nucleus organization (GO:0006997); amphisome membrane (GO:1904930); multivesicular body-lysosome fusion (GO:0061763)

Components:
1. Chmp6 (Charged multivesicular body protein 6, UniProt P0C0A3)
2. Chmp2b (Charged multivesicular body protein 2b, UniProt Q8BJF9)
3. Chmp7 (Charged multivesicular body protein 7, UniProt Q8R1T1)
4. Chmp1a (Charged multivesicular body protein 1a, UniProt Q921W0)
5. Chmp3 (Charged multivesicular body protein 3, UniProt Q9CQ10)
6. Chmp1b2 (Charged multivesicular body protein 1B2, UniProt Q9CQD4)
7. Chmp4c (Charged multivesicular body protein 4c, UniProt Q9D7F7)
8. Chmp5 (Charged multivesicular body protein 5, UniProt Q9D7S9)
9. Chmp4b (Charged multivesicular body protein 4b, UniProt Q9D8B3)
10. Chmp2a (Charged multivesicular body protein 2a, UniProt Q9DB34)

Evidence: biological system reconstruction evidence based on inference from background scientific knowledge used in manual assertion (ECO:0005547)
References: PMID 26775243, PMID 25150593, PMID 24034610, PMID 24456136